MNXR102997: Phospholipase A2 (14:0/14:0) (phosphatidylethanolamine)

Reaction: 1-tetradecanoyl-sn-glycero-3-phosphoethanolamine + H(+) + tetradecanoate = Phosphatidylethanolamine (ditetradecanoyl, n-C14:0) + H2O
Mass and charge balanced.
Compounds:
- 1-tetradecanoyl-sn-glycero-3-phosphoethanolamine (MNXM1369092; chebi:84299), C19H40NO7P, charge 0, SMILES CCCCCCCCCCCCCC(=O)OC[C@@H](O)COP(=O)([O-])OCC[NH3+]
- H(+) (MNXM1; mnx:PROTON), H, charge 1, SMILES [H+]
- tetradecanoate (MNXM314; chebi:30807), C14H27O2, charge -1, SMILES CCCCCCCCCCCCCC(=O)[O-]
- Phosphatidylethanolamine (ditetradecanoyl, n-C14:0) (MNXM733473; biggM:pe140), C33H66NO8P, charge 0, SMILES CCCCCCCCCCCCCC(=O)OCC(COP(=O)([O-])OCC[NH3+])OC(=O)CCCCCCCCCCCCC
- H2O (WATER; mnx:WATER), H2O, charge 0, SMILES [H]O[H]

The same reaction in each source database:
- BiGG PLA2PE_MYRS_MYRS_c (Phospholipase A2 (14:0/14:0) (phosphatidylethanolamine)): H+ + Tetradecanoate (n-C14:0) + 1-Acyl-sn-glycero-3-phosphoethanolamine (n-C14:0) = H2O H2O + Phosphatidylethanolamine (ditetradecanoyl, n-C14:0)
- BiGG PLIPA2E140pp (Phospholipase A2 (phosphatidylethanolamine, n-C14:0) (periplasm)): 1-Acyl-sn-glycero-3-phosphoethanolamine (n-C14:0) + H+ + Tetradecanoate (n-C14:0) = H2O H2O + Phosphatidylethanolamine (ditetradecanoyl, n-C14:0)
- VMH PLIPA2E140: Water + phosphatidylethanolamine (ditetradecanoyl, n-C14:0) => h + tetradecanoate (n-C14:0) + 1-Acyl-sn-glycero-3-phosphoethanolamine (n-C14:0)
